MapMan overview of general metabolism for the metabolites and proteins/transcripts of Quercus ilex
A Multi-Omics Analysis Pipeline for the Metabolic Pathway Reconstruction in the Orphan Species Quercus ilex. Cristina López-Hidalgo, et al. Front Plant Sci. 2018;9:935. PMC6050436, F5

MapMan overview of general metabolism for the metabolites and proteins/transcripts of Quercus ilex. (A) Visualization of 58 metabolites in the context of general metabolism using the using MapMan software. (B) Visualization of 58 metabolites in different MapMan pathways. Each red square represents a metabolite and each gray circle represents a protein or transcript. More details can be found in .

Text mining of the figure suggests these Homo sapiens genes: GIP, CIT, OMA1, PROA
